Ubiquinone biosynthesis in Pseudomonas fluorescens (strain Pf0-1)

Class: Cofactor biosynthesis

Member: 3-demethoxyubiquinol 3-hydroxylase, gene coq7 (Pfl01_5108), UniProt Q3K5V9, EC 1.14.99.60
  a 5-methoxy-2-methyl-3-(all-trans-polyprenyl)benzene-1,4-diol + AH2 + O2 = a 3-demethylubiquinol + A + H2O [RHEA:50908]
  Cofactors: Fe cation
  Location: Cell membrane; Peripheral membrane protein
  Function: Catalyzes the hydroxylation of 2-nonaprenyl-3-methyl-6-methoxy-1,4-benzoquinol during ubiquinone biosynthesis.
  Evidence for the pathway: by sequence model
Member: 4-hydroxybenzoate octaprenyltransferase, gene ubiA (Pfl01_5604), UniProt Q3K4G3, EC 2.5.1.39
  all-trans-octaprenyl diphosphate + 4-hydroxybenzoate = 4-hydroxy-3-(all-trans-octaprenyl)benzoate + diphosphate [RHEA:27782]
  Cofactors: Mg(2+)
  Location: Cell inner membrane; Multi-pass membrane protein
  Evidence for the pathway: by sequence model
Member: Probable chorismate pyruvate-lyase 1, gene ubiC1 (Pfl01_0710), UniProt Q3KIF2, EC 4.1.3.40
  chorismate = 4-hydroxybenzoate + pyruvate [RHEA:16505]
  Location: Cytoplasm
  Function: Removes the pyruvyl group from chorismate, with concomitant aromatization of the ring, to provide 4-hydroxybenzoate (4HB) for the ubiquinone pathway.
  Evidence for the pathway: by sequence model
Member: Probable chorismate pyruvate-lyase 2, gene ubiC2 (Pfl01_5603), UniProt Q3K4G4, EC 4.1.3.40
  chorismate = 4-hydroxybenzoate + pyruvate [RHEA:16505]
  Location: Cytoplasm
  Function: Removes the pyruvyl group from chorismate, with concomitant aromatization of the ring, to provide 4-hydroxybenzoate (4HB) for the ubiquinone pathway.
  Evidence for the pathway: by sequence model
Member: 3-octaprenyl-4-hydroxybenzoate carboxy-lyase, gene ubiD (Pfl01_5454), UniProt Q3K4W3, EC 4.1.1.98
  a 4-hydroxy-3-(all-trans-polyprenyl)benzoate + H(+) = a 2-(all-trans-polyprenyl)phenol + CO2 [RHEA:41680]
  Cofactors: prenylated FMN, Mn(2+)
  Location: Cell membrane; Peripheral membrane protein
  Evidence for the pathway: by sequence model
Member: Ubiquinone/menaquinone biosynthesis C-methyltransferase UbiE, gene ubiE (Pfl01_0387), UniProt Q3KJC5, EC 2.1.1.163, 2.1.1.201
  a 2-demethylmenaquinol + S-adenosyl-L-methionine = a menaquinol + S-adenosyl-L-homocysteine + H(+) [RHEA:42640]
  a 2-methoxy-6-(all-trans-polyprenyl)benzene-1,4-diol + S-adenosyl-L-methionine = a 5-methoxy-2-methyl-3-(all-trans-polyprenyl)benzene-1,4-diol + S-adenosyl-L-homocysteine + H(+) [RHEA:28286]
  Evidence for the pathway: by sequence model
Member: Ubiquinone biosynthesis O-methyltransferase, gene ubiG (Pfl01_4081), UniProt Q3K8T6, EC 2.1.1.222, 2.1.1.64
  a 3-demethylubiquinol + S-adenosyl-L-methionine = a ubiquinol + S-adenosyl-L-homocysteine + H(+) [RHEA:44380]
  a 3-(all-trans-polyprenyl)benzene-1,2-diol + S-adenosyl-L-methionine = a 2-methoxy-6-(all-trans-polyprenyl)phenol + S-adenosyl-L-homocysteine + H(+) [RHEA:31411]
  Function: O-methyltransferase that catalyzes the 2 O-methylation steps in the ubiquinone biosynthetic pathway.
  Evidence for the pathway: by sequence model
Regulator: Probable protein kinase UbiB, gene ubiB (Pfl01_0385), UniProt Q3KJC7, EC 2.7.-.-
  Location: Cell inner membrane; Multi-pass membrane protein
  Function: Is probably a protein kinase regulator of UbiI activity which is involved in aerobic coenzyme Q (ubiquinone) biosynthesis.
